Candidate Homo sapiens genes, from OCR of the figure and alias matching: GFI1, MYC, CDKN1A
Candidate Mus musculus genes, from OCR of the figure and alias matching: Gfi1, Myc, Cdkn1a

Caption: A model of Gfi-1-mediated repression of CDKN1A and other Miz-1 target genes. (A) In the absence of TGFβ or if the TGFβ signaling pathway is defective, Gfi-1 and Myc are expressed and recruited to CDKN1A and other Miz-1 target genes via Miz-1, leading to transcriptional repression and augmented cell growth. (B) TGFβ downregulates the expression of Gfi-1 and c-Myc. As a consequence, Miz-1 binds to CDKN1A and other Miz-1 target genes to activate their expression, causing reduced cell proliferation.
Paper: A Role of Miz-1 in Gfi-1-Mediated Transcriptional Repression of CDKN1A. Qingquan Liu, et al. Oncogene. 2010 May 13;29(19):2843-2852. PMC2869400, F9
Pathway figure: A model of Gfi-1-mediated repression of CDKN1A and other Miz-1 target genes
